Endogenous methanol assimilation pathways in SC-AOX25
Engineering energy-efficient Saccharomyces cerevisiae for methanol and CO2 assimilation. Wei Zhong, et al. Nat Commun. 2026;17(NA). PMC12917282, F3

Purple arrows represent the reductive glycine pathway; blue arrows represent the glyoxylate-serine cycle; dark red arrows represent the pentose phosphate pathways; question marks represent uncoded pathways; the percentage shown for metabolites indicates the proportion of 13C-labeled species relative to the total metabolite pool; The number beside the gene indicates the fold of increased transcript abundance. Metabolite abbreviations: MeOH methanol, fructose 6-phosphate, R5P ribose 5-phosphate, 2-PG 2-phosphoglycerate, 3-PG 3-phospho-D-glycerate, F-1,6-BP fructose 1,6-bisphosphate, PEP phosphoenolpyruvic acid, G6P glucose-6-phosphatase, OAA oxaloacetate, GAP glyceraldehyde 3-Phosphate, DHAP dihydroxyacetone phosphate, S7P sedoheptulose 7-phosphate, E4P erythrose 4-phosphate, Xu5P xylulose 5-phosphate, Ru5P ribulose 5-phosphate, DHA dihydroxyacetone. Enzyme abbreviations: alcohol dehydrogenase mutant (Adh2m), transketolase (Tkl1, Tkl2), alcohol oxidase mutant (Aoxm), pyruvate carboxylase (Pyc1), dihydroxyacetone kinase (Dak1, Dak2), fructose-1,6-bisphosphatase (Fbp1), fructose 1,6-bisphosphate aldolase (Fba1), formate dehydrogenase (Fdh1), triose phosphate isomerase (Tpi1), phosphofructokinase (Pfk1, Pfk2), phosphoglucose isomerase (Pgi1), 6-phosphogluconatedehydrogenase (Gnd2), ribulose 5-phosphate epimerase (Rpe1), ribose-5-phosphate ketol-isomerase (Rki1), transaldolase (Nqm1, Tal1), mitochondrial pyruvate carrier (Mpc3), pyruvate dehydrogenase alpha (Pda1), alanine:glyoxylate aminotrans(X)ferase (Agx1), cytosolic serine hydroxymethyltransferase (Shm2), catabolic L-serine (L-threonine) deaminase (Cha1), cytoplasmic malate dehydrogenase (Mdh2), pyruvate kinase (Pyk1, Pyk2), phosphopyruvate hydratase (Eno1, Eno2), putative phosphopyruvate hydratase (Err1, Err2, Err3), ATP-binding protein (Tda10), glyoxylate reductase (Gor1), Formate-tetrahydrofolate ligase (Ade3), methenyltetrahydrofolate cyclohydrolase (Ade3), methylenetetrahydrofolate dehydrogenase (Ade3), mitochondrial C1-tetrahydrofolate synthase (Mis1), mitochondrial serine hydroxymethyltransferase (Shm1), mitochondrial glycine decarboxylase complex (Gcv1, Gcv2, Gcv3)

Possible Homo sapiens genes, matched automatically to the figure's text: FBP2, FBP1, TAL1, TPI1, PDA1, ENO1, ENO2
